Diethylhexyl Phthalate
Caenorhabditis elegans, Comparative Toxicogenomics Database, MeSH D004051

Diethylhexyl Phthalate results in decreased expression of mRNA:
- ceh-14, tax-2, tax-4, ttx-1 (PMID 24349328)
- hsp-16.1, hsp-16.49, hsp-70 (PMID 31234252)
- crh-1 (PMID 34229382)

Diethylhexyl Phthalate results in increased expression of mRNA:
- fasn-1, fat-6, fat-7, pod-2, sbp-1 (PMID 35671893)
- bec-1 (PMID 33066971)
- riok-1 (PMID 36690191)

Diethylhexyl Phthalate results in increased expression of protein:
- APP (PMID 33066971)
- hsp-4 (PMID 35671893)

Diethylhexyl Phthalate results in increased localization of protein:
- hlh-30 (PMID 36690191)

Diethylhexyl Phthalate results in increased splicing of mRNA:
- xbp-1 (PMID 35671893)

Interactions in context:
- DAF-16 protein mutant form inhibits the reaction [DAF-2 protein mutant form inhibits the reaction [Diethylhexyl Phthalate results in decreased expression of CRH-1 mRNA]] (PMID 34229382)
- DAF-2 protein mutant form inhibits the reaction [Diethylhexyl Phthalate results in decreased expression of CRH-1 mRNA] (PMID 34229382)

Effects on cell and tissue processes:
- Diethylhexyl Phthalate results in increased aging, in Torso (PMID 36690191)
- Diethylhexyl Phthalate results in decreased fatty acid homeostasis, in Torso (PMID 35671893)
- Diethylhexyl Phthalate results in increased lipid import into cell, in Torso (PMID 35671893)
- FASN-1 protein promotes the reaction [Diethylhexyl Phthalate results in increased lipid import into cell], in Torso (PMID 35671893)
- FAT-6 protein promotes the reaction [Diethylhexyl Phthalate results in increased lipid import into cell], in Torso (PMID 35671893)
- FAT-7 protein promotes the reaction [Diethylhexyl Phthalate results in increased lipid import into cell], in Torso (PMID 35671893)
- POD-2 protein promotes the reaction [Diethylhexyl Phthalate results in increased lipid import into cell], in Torso (PMID 35671893)
- SBP-1 protein promotes the reaction [Diethylhexyl Phthalate results in increased lipid import into cell], in Torso (PMID 35671893)
- CRH-1 protein promotes the reaction [Diethylhexyl Phthalate results in decreased long-term memory], in Brain (PMID 34229382)
- DAF-2 protein mutant form inhibits the reaction [Diethylhexyl Phthalate results in decreased long-term memory], in Brain (PMID 34229382)
- Diethylhexyl Phthalate promotes the reaction [[DAF-16 protein mutant form co-treated with DAF-2 mutant form] results in decreased long-term memory], in Brain (PMID 34229382)
- Diethylhexyl Phthalate promotes the reaction [DAF-16 protein mutant form results in decreased long-term memory], in Brain (PMID 34229382)
- Diethylhexyl Phthalate results in decreased long-term memory, in Brain (PMID 34229382)
- Diethylhexyl Phthalate affects meiotic chromosome separation (PMID 30763314)
- Diethylhexyl Phthalate results in increased negative regulation of brood size, in Embryo, Nonmammalian (PMID 31234252)
- Diethylhexyl Phthalate results in increased negative regulation of innate immune response (PMID 36690191)
- Diethylhexyl Phthalate results in increased negative regulation of locomotion, in Body Regions (PMID 31234252)
- Diethylhexyl Phthalate results in increased negative regulation of pharyngeal pumping, in Pharyngeal Muscles (PMID 36690191)
- Diethylhexyl Phthalate results in increased negative regulation of pharyngeal pumping, in Pharynx, Pharyngeal Muscles (PMID 31234252)
- Diethylhexyl Phthalate results in increased positive regulation of defecation rhythm, in Intestines (PMID 36690191)
- Diethylhexyl Phthalate results in increased positive regulation of defecation rhythm, in Body Regions (PMID 31234252)
- Diethylhexyl Phthalate results in increased positive regulation of lipid catabolic process, in Body Regions (PMID 31234252)
- AKT-1 protein mutant form inhibits the reaction [Diethylhexyl Phthalate results in increased positive regulation of reactive oxygen species biosynthetic process], in Body Regions (PMID 31234252)
- AKT-2 protein mutant form inhibits the reaction [Diethylhexyl Phthalate results in increased positive regulation of reactive oxygen species biosynthetic process], in Body Regions (PMID 31234252)
- DAF-16 protein mutant form inhibits the reaction [Diethylhexyl Phthalate results in increased positive regulation of reactive oxygen species biosynthetic process], in Body Regions (PMID 31234252)
- DAF-2 protein mutant form inhibits the reaction [Diethylhexyl Phthalate results in increased positive regulation of reactive oxygen species biosynthetic process], in Body Regions (PMID 31234252)
- Diethylhexyl Phthalate results in increased positive regulation of reactive oxygen species biosynthetic process, in Body Regions (PMID 31234252, 33066971)
- PDK-1 protein mutant form inhibits the reaction [Diethylhexyl Phthalate results in increased positive regulation of reactive oxygen species biosynthetic process], in Body Regions (PMID 31234252)
- SKN-1 protein mutant form promotes the reaction [Diethylhexyl Phthalate results in increased positive regulation of reactive oxygen species biosynthetic process], in Body Regions (PMID 31234252)
- Diethylhexyl Phthalate results in increased positive regulation of response to endoplasmic reticulum stress, in Torso (PMID 35671893)
- Diethylhexyl Phthalate results in increased positive regulation of triglyceride biosynthetic process, in Torso (PMID 35671893)
- FASN-1 protein promotes the reaction [Diethylhexyl Phthalate results in increased positive regulation of triglyceride biosynthetic process], in Torso (PMID 35671893)
- FAT-6 protein promotes the reaction [Diethylhexyl Phthalate results in increased positive regulation of triglyceride biosynthetic process], in Torso (PMID 35671893)
- FAT-7 protein promotes the reaction [Diethylhexyl Phthalate results in increased positive regulation of triglyceride biosynthetic process], in Torso (PMID 35671893)
- POD-2 protein promotes the reaction [Diethylhexyl Phthalate results in increased positive regulation of triglyceride biosynthetic process], in Torso (PMID 35671893)
- XBP-1 protein promotes the reaction [Diethylhexyl Phthalate results in increased positive regulation of triglyceride biosynthetic process], in Torso (PMID 35671893)
- Diethylhexyl Phthalate results in decreased short-term memory, in Brain (PMID 34229382)
- Ascorbic Acid inhibits the reaction [Diethylhexyl Phthalate affects taxis] (PMID 24349328)
- Diethylhexyl Phthalate affects taxis (PMID 24349328)
- Ascorbic Acid inhibits the reaction [Diethylhexyl Phthalate affects thermotaxis] (PMID 24349328)
- Diethylhexyl Phthalate affects thermotaxis (PMID 24349328)
- Diethylhexyl Phthalate results in decreased triglyceride homeostasis, in Torso (PMID 35671893)
